Compound: p-Fluorophenylalanine
KEGG compound C11217

Properties:
  Formula: C9H10FNO2
  Exact mass: 183.0696
  Mol weight: 183.18

Cross-references:
  CAS: 51-65-0
  PubChem: 13397
  ChEBI: 84060
  NIKKAJI: J231.456H
